Type: synthetic organic, approved drug

Targets:
ABL proto-oncogene 1, non-receptor tyrosine kinase [ABL1] (inhibitor, inhibition; pIC50 6.7; human; PMID 17376680)
discoidin domain receptor tyrosine kinase 1 [DDR1] (inhibitor, inhibition; pIC50 6.5; human; PMID 23899692)
discoidin domain receptor tyrosine kinase 2 [DDR2] (inhibitor, inhibition; pIC50 6.2; human; PMID 23899692)

Ligand: imatinib